Organism: Homo sapiens

## Subunits
Breast cancer type 1 susceptibility protein (BRCA1, UniProt P38398), EC 6.3.2.-. E3 ubiquitin-protein ligase that specifically mediates the formation of 'Lys-6'-linked polyubiquitin chains and plays a central role in DNA repair by facilitating cellular responses to DNA damage. It is unclear whether it also mediates the formation of other types of polyubiquitin chains. The E3 ubiquitin-protein ligase activity is required for its tumor suppressor function. The BRCA1-BARD1 heterodimer coordinates a diverse range of cellular pathways such as DNA damage repair, ubiquitination and transcriptional regulation to maintain genomic stability. Regulates centrosomal microtubule nucleation. Required for normal cell cycle progression from G2 to mitosis. Required for appropriate cell cycle arrests after ionizing irradiation in both the S-phase and the G2 phase of the cell cycle. Involved in transcriptional regulation of P21 in response to DNA damage. Required for FANCD2 targeting to sites of DNA damage. May function as a transcriptional regulator. Inhibits lipid synthesis by binding to inactive phosphorylated ACACA and preventing its dephosphorylation. Contributes to homologous recombination repair (HRR) via its direct interaction with PALB2, fine-tunes recombinational repair partly through its modulatory role in the PALB2-dependent loading of BRCA2-RAD51 repair machinery at DNA breaks. Component of the BRCA1-RBBP8 complex which regulates CHEK1 activation and controls cell cycle G2/M checkpoints on DNA damage via BRCA1-mediated ubiquitination of RBBP8.
LIM domain-binding protein 1 (LDB1, UniProt Q86U70). Binds to the LIM domain of a wide variety of LIM domain-containing transcription factors. May regulate the transcriptional activity of LIM-containing proteins by determining specific partner interactions. Plays a role in the development of interneurons and motor neurons in cooperation with LHX3 and ISL1. Acts synergistically with LHX1/LIM1 in axis formation and activation of gene expression. Acts with LMO2 in the regulation of red blood cell development, maintaining erythroid precursors in an immature state (By similarity).
LIM domain transcription factor LMO4 (LMO4, UniProt P61968). Probable transcriptional factor.
DNA endonuclease RBBP8 (RBBP8, UniProt Q99708), EC 3.1.-.-. Endonuclease that cooperates with the MRE11-RAD50-NBN (MRN) complex in processing meiotic and mitotic double-strand breaks (DSBs) by ensuring both resection and intrachromosomal association of the broken ends. Functions downstream of the MRN complex and ATM, promotes ATR activation and its recruitment to DSBs in the S/G2 phase facilitating the generation of ssDNA. Component of the BRCA1-RBBP8 complex that regulates CHEK1 activation and controls cell cycle G2/M checkpoints on DNA damage. Promotes microhomology-mediated alternative end joining (A-NHEJ) during class-switch recombination and plays an essential role in chromosomal translocations.

Enzyme or complex: LMO4-BRCA1-CTIP-LDB1 complex